Candidate Homo sapiens genes, from OCR of the figure and alias matching: IFNR, TYK2, JAK1, IRF3, IRF7, IRF4

Caption: a| The Kaposi's sarcoma-associated herpesvirus (KSHV) anti-apoptotic protein viral FLICE-like inhibitory protein (vFLIP) activates nuclear factor- κB (NF-κB) signalling by targeting NF-κB essential modifier (NEMO), which is a central regulatory subunit of the upstream inhibitor of NF-κB (IκB) kinase (IKK) complex. Following stimulation by extracellular stress signals or viral pathogens, the IKK complex is activated and phosphorylates IκBs, which leads to their proteosomal degradation and the release of NF-κB dimers. Binding of KSHV vFLIP to NEMO induces and stabilizes a conformational change in the host protein that enables the recruitment of IKKα and IKKβ and the continuous activation of NF-κB. NF-κB induces the expression of inflammatory, proliferative and anti-apoptosis genes, including the gene that encodes A20. A20 binds to vFLIP and blocks vFLIP-induced NF-κB activation, which generates a negative feedback loop. In addition, expression of vFLIP enhances the phophorylation of NEMO at Y374 and S377, which negatively regulates its function. The dual regulation of NF-κB signalling by vFLIP suggests that the virus modulates this pathway to promote survival. b| KSHV encodes a cluster of four viral homologues of interferon (IFN) regulatory factors (IRFs) (vIRF1–4). In addition to suppressing p53-mediated apoptosis, vIRFs also function as negative regulators of type I IFN responses. Transcription of type I IFNα and IFNβ following viral infection is primarily controlled by IRF3 and IRF7. Cytoplasmic IRF3 and IRF7 undergo phosphorylation, homodimerization and heterodimerization, followed by nuclear translocation to induce the expression of type I IFNs. Binding of IFNs to the type I IFN receptor (IFNR) induces the expression of IFN-stimulated genes (ISGs), which initiate an intracellular antiviral programme to restrict viral replication and spread. Both vIRF1 and vIRF2 inhibit IRF3-mediated transcriptional activation and the production of IFNβ, whereas vIRF2 can also inhibit IFNα-induced induction of IFN-stimulated response element (ISRE)-containing genes. vIRF3 specifically interacts with, and inhibits, IRF7 and thereby abrogates the production of IFNα and IFN-mediated immunity. vIRF4 is an inhibitor of IRF4, which unlike other vIRFs, mainly inhibits IRF4-mediated expression of the proto-oncogene c-MYC to facilitate viral lytic replication and/or reactivation. ISGF3, IFN-stimulated gene factor 3; JAK, Janus kinase; TYK2, non-receptor tyrosine kinase 2.
Paper: Novel functions of viral anti-apoptotic factors. Chengyu Liang, et al. Nat Rev Microbiol. ;13(1):7-12. PMC4420620, F2
Pathway figure: Novel functions of viral anti-apoptotic factors
